Reaction: 1,2-Diacyl-sn-glycerol(18:2(9Z,12Z)/18:0) + ATP = 1-9,12-octadecadienoyl-2-octadecanoyl-sn-glycerol-3-phosphate + ADP
Not balanced or not checked.
Compounds:
- 1,2-Diacyl-sn-glycerol(18:2(9Z,12Z)/18:0) (MNXM1091554; biggM:12dgr182n6180)
- ATP (MNXM3; chebi:30616), C10H12N5O13P3, charge -4, SMILES NC1=NC=NC2=C1N=CN2[C@@H]1O[C@H](COP(=O)([O-])OP(=O)([O-])OP(=O)([O-])[O-])[C@@H](O)[C@H]1O
- 1-9,12-octadecadienoyl-2-octadecanoyl-sn-glycerol-3-phosphate (MNXM1093564; biggM:pa182n6180)
- ADP (MNXM40333; chebi:456216), C10H12N5O10P2, charge -3, SMILES NC1=NC=NC2=C1N=CN2[C@@H]1O[C@H](COP(=O)([O-])OP(=O)([O-])[O-])[C@@H](O)[C@H]1O

The same reaction in each source database:
- BiGG: ADP C10H12N5O10P2 + H+ + 1-9,12-octadecadienoyl-2-octadecanoyl-sn-glycerol-3-phosphate = ATP C10H12N5O13P3 + 1,2-Diacyl-sn-glycerol(18:2(9Z,12Z)/18:0)

Names: Diacylglycerol kinase(18:2(9Z,12Z)/18:0)

Source identifiers: BiGG DAGK_LNA_STC_c
MetaNetX MNXR155622
